Physarum polycephalum ribonuclease
EC 3.1.26.1
Class: Hydrolases > Acting on ester bonds > Endoribonucleases producing 5'-phosphomonoesters

## Reaction
- Endonucleolytic cleavage to 5'-phosphomonoester

## History
- EC 3.1.26.1 created 1978

## References
- Hiramaru M et al. Studies on two nucleases and a ribonuclease from Physarum polycephalum. Purification and mode of action. J Biochem (Tokyo) 65:701-8 (1969) PMID:5817397
